2'-N-hydroxyrifampicin (cpd33148) in ModelSEED biochemistry

formula C43H58N4O13, charge 0, mass 838.95; SMILES CO[C@H]1/C=C/O[C@@]2(C)Oc3c(C)c(O)c4c(c3C2=O)C(=O)/C(=C/N(O)N2CCN(C)CC2)C(=C4O)NC(=O)/C(C)=C\C=C\[C@H](C)[C@H](O)[C@@H](C)[C@@H](O)[C@@H](C)[C@H](OC(C)=O)[C@@H]1C; InChIKey KCQOVEKQXVJLSR-ZTWDQPHTSA-N

Synonyms: (2S,8E,12Z,14E,16S,17S,18R,19R,20R,21S,22R,23S,24E)-21-(acetyloxy)-5,17,19-trihydroxy-8-{[hydroxy(4-methylpiperazin-1-yl)amino]methylidene}-23-methoxy-2,4,12,16,18,20,22-heptamethyl-1,9,11-trioxo-1,2,8,9-tetrahydro-2,7-(epoxypentadeca[1,11,13]trienoimino)naphtho[2,1-b]furan-6-olate

MetaCyc CPD-18728; ChEBI 90884

Formed in:
- O2 + H+ + NADH-P-OR-NOP + 3-[(4-methylpiperazin-1-yl)iminomethyl]rifamycin <=> H2O + NAD-P-OR-NOP + 2'-N-hydroxyrifampicin (rxn41214, EC 1.14.13.211)
- NADPH + O2 + H+ + Rifampin => H2O + NADP + 2'-N-hydroxyrifampicin (rxn52317)
- NADH + O2 + H+ + Rifampin => H2O + NAD + 2'-N-hydroxyrifampicin (rxn52731)